DlpM, Methyltransferase (MITE MITE0000512; uniprot A0A1G9QUF4, genpept SDM14659.1)

Cofactors: SAM
Methyltransferase domain-containing protein

Reaction 1: methylation. Methylation of aspartatic acid on the C-termini of lasso peptide.
  C=C(NC(=O)[C@@H]1CC(=O)N[C@@H](CCSC)C(=O)N[C@@H]([C@@H](C)O)C(=O)N[C@H]2CSSC[C@H](NC2=O)C(=O)NCC(=O)N[C@H](CCCCN)C(=O)N[C@@H](Cc2c[nH]c3ccccc23)C(=O)N[C@@H](C)C(=O)N1)C(=O)N[C@H](C(=O)N[C@@H](Cc1c[nH]c2ccccc12)C(=O)NCC(=O)N[C@@H](Cc1ccc(O)cc1)C(=O)N[C@@H](Cc1ccccc1)C(=O)N[C@@H](Cc1ccccc1)C(=O)N[C@@H](CC(=O)O)C(=O)O)[C@@H](C)CC => C=C(NC(=O)[C@@H]1CC(=O)N[C@@H](CCSC)C(=O)N[C@@H]([C@@H](C)O)C(=O)N[C@H]2CSSC[C@H](NC2=O)C(=O)NCC(=O)N[C@H](CCCCN)C(=O)N[C@@H](Cc2c[nH]c3ccccc23)C(=O)N[C@@H](C)C(=O)N1)C(=O)N[C@H](C(=O)N[C@@H](Cc1c[nH]c2ccccc12)C(=O)NCC(=O)N[C@@H](Cc1ccc(O)cc1)C(=O)N[C@@H](Cc1ccccc1)C(=O)N[C@@H](Cc1ccccc1)C(=O)N[C@@H](CC(=O)OC)C(=O)O)[C@@H](C)CC [intermediate]
  reaction SMARTS: [#6:1]=[#6:2](-[#6:70](-[#7:72]\[#6@@:73](-[#6@:137](-[#6:139]-[#6:140])\[#6:138])-[#6:74](-[#7:76]\[#6@:77](-[#6:88](-[#7:90]-[#6:91]-[#6:92](-[#7:94]\[#6@:95](-[#6:104](-[#7:106]\[#6@:107](-[#6:115](-[#7:117]/[#6@:118](-[#6:126](-[#7:128]\[#6@:129](-[#6:134](-[#8:136])=[#8:135])-[#6:130]-[#6:131](-[#8:133])=[#8:132])=[#8:127])-[#6:119]-[#6:120]1:[#6:125]:[#6:124]:[#6:123]:[#6:122]:[#6:121]:1)=[#8:116])-[#6:108]-[#6:109]1:[#6:114]:[#6:113]:[#6:112]:[#6:111]:[#6:110]:1)=[#8:105])-[#6:96]-[#6:97]1:[#6:103]:[#6:102]:[#6:100](-[#8:101]):[#6:99]:[#6:98]:1)=[#8:93])=[#8:89])-[#6:78]-[#6:79]1:[#6:87]2:[#6:82](:[#6:83]:[#6:84]:[#6:85]:[#6:86]:2):[#7:81]:[#6:80]:1)=[#8:75])=[#8:71])-[#7:3]-[#6:4](\[#6@:6]1-[#7:69]-[#6:67](=[#8:68])-[#6@:65](\[#6:66])-[#7:64]-[#6:62](=[#8:63])-[#6@:51](\[#6:52]-[#6:53]2:[#6:61]3:[#6:56](:[#6:57]:[#6:58]:[#6:59]:[#6:60]:3):[#7:55]:[#6:54]:2)-[#7:50]-[#6:48](=[#8:49])-[#6@@:42](/[#6:43]-[#6:44]-[#6:45]-[#6:46]-[#7:47])-[#7:41]-[#6:39](=[#8:40])-[#6:38]-[#7:37]-[#6:35](=[#8:36])-[#6@:31]2-[#7:32]-[#6:33](=[#8:34])-[#6@:26](-[#6:27]-[#16:28]-[#16:29]-[#6:30]\2)\[#7:25]-[#6:23](=[#8:24])-[#6@:19](-[#6@:20](-[#8:22])\[#6:21])/[#7:18]-[#6:16](=[#8:17])-[#6@:11](/[#6:12]-[#6:13]-[#16:14]-[#6:15])-[#7:10]-[#6:8](=[#8:9])-[#6:7]-1)=[#8:5]>>[#6:140]-[#6:139]-[#6@@:137](-[#6@@:73](\[#6:74](-[#7:76]\[#6@:77](-[#6:88](-[#7:90]-[#6:91]-[#6:92](-[#7:94]\[#6@:95](-[#6:104](-[#7:106]\[#6@:107](-[#6:115](-[#7:117]/[#6@:118](-[#6:126](-[#7:128]/[#6@:129](-[#6:134](-[#8:136])=[#8:135])-[#6:130]-[#6:131](-[#8:133]-[#6:141])=[#8:132])=[#8:127])-[#6:119]-[#6:120]1:[#6:121]:[#6:122]:[#6:123]:[#6:124]:[#6:125]:1)=[#8:116])-[#6:108]-[#6:109]1:[#6:110]:[#6:111]:[#6:112]:[#6:113]:[#6:114]:1)=[#8:105])-[#6:96]-[#6:97]1:[#6:103]:[#6:102]:[#6:100](-[#8:101]):[#6:99]:[#6:98]:1)=[#8:93])=[#8:89])-[#6:78]-[#6:79]1:[#6:87]2:[#6:82](:[#6:83]:[#6:84]:[#6:85]:[#6:86]:2):[#7:81]:[#6:80]:1)=[#8:75])-[#7:72]-[#6:70](-[#6:2](-[#7:3]-[#6:4](\[#6@:6]1-[#7:69]-[#6:67](=[#8:68])-[#6@:65](\[#6:66])-[#7:64]-[#6:62](=[#8:63])-[#6@:51](\[#6:52]-[#6:53]2:[#6:61]3:[#6:56](:[#6:57]:[#6:58]:[#6:59]:[#6:60]:3):[#7:55]:[#6:54]:2)-[#7:50]-[#6:48](=[#8:49])-[#6@@:42](/[#6:43]-[#6:44]-[#6:45]-[#6:46]-[#7:47])-[#7:41]-[#6:39](=[#8:40])-[#6:38]-[#7:37]-[#6:35](=[#8:36])-[#6@:31]2-[#7:32]-[#6:33](=[#8:34])-[#6@:26](-[#6:27]-[#16:28]-[#16:29]-[#6:30]\2)\[#7:25]-[#6:23](=[#8:24])-[#6@:19](-[#6@:20](-[#8:22])\[#6:21])/[#7:18]-[#6:16](=[#8:17])-[#6@:11](/[#6:12]-[#6:13]-[#16:14]-[#6:15])-[#7:10]-[#6:8](=[#8:9])-[#6:7]-1)=[#8:5])=[#6:1])=[#8:71])\[#6:138]
  evidence: Heterologous expression, In vitro assay; doi:10.1021/acs.orglett.5c04385

References: doi:10.1021/acs.orglett.5c04385